Organism: Homo sapiens

Steps, following the curated links (steps without a link are placed after those that make their inputs):

Step 1. Translocation
Inputs: Akt_p {phosphorylated at 308} [extrinsic component of cytoplasmic side of plasma membrane]
Outputs: Akt_p {phosphorylated at 308} [nucleus]
Where:
  Akt_p: family of Homo sapiens AKT1, AKT3, AKT2; Caenorhabditis elegans akt-1; Drosophila melanogaster Akt
Evidence (PubMed): 17646672, 17097148
Follows, from another pathway: AKT(PKB) activation signaling ( Insulin receptor signaling ); AKT(PKB)-TOR signaling ( Insulin receptor signaling )
Leads to: step 2

Step 2. Phosphorylation
Inputs: FOXO
Outputs: FOXO_p {phosphorylated}
Takes place in: nucleus
Catalyst: Akt_p {phosphorylated at 308}
Where:
  FOXO: family of Homo sapiens FOXO6, FOXO1, FOXO4, FOXO3; Caenorhabditis elegans daf-16; Drosophila melanogaster foxo
  FOXO_p: family of Homo sapiens FOXO6, FOXO1, FOXO4, FOXO3; Caenorhabditis elegans daf-16; Drosophila melanogaster foxo
Evidence (PubMed): 17373657
Leads to: step 3

Step 3. Translocation
Inputs: FOXO_p {phosphorylated} [nucleus]
Outputs: FOXO_p {phosphorylated} [cytosol]
Evidence (PubMed): 17988211, 17646672

Step 4. Phosphorylation
Inputs: FOXO
Outputs: FOXO_p {phosphorylated}
Takes place in: cytosol
Catalyst: Akt_p {phosphorylated at 308} [extrinsic component of cytoplasmic side of plasma membrane]
Evidence (PubMed): 15005655, 17373657
Follows, from another pathway: AKT(PKB) activation signaling ( Insulin receptor signaling ); AKT(PKB)-TOR signaling ( Insulin receptor signaling )

Genes (7): AKT1, AKT2, AKT3, FOXO1, FOXO3, FOXO4, FOXO6
Drosophila melanogaster genes: Akt, foxo
Caenorhabditis elegans genes: akt-1, daf-16

Pathway: Negative regulation of gene expression ( Insulin receptor signaling )
INOH (Pathway Commons 12) MI0033593

Evidence (PubMed): 17373657, 17646672, 17097148